Metabolic state of naïve and activated T cells during tissue inflammation
Metabolic Checkpoints in Differentiation of Helper T Cells in Tissue Inflammation. Suyasha Roy, et al. Front Immunol. 2018;9:3036. PMC6340303, F1

Metabolic state of naïve and activated T cells during tissue inflammation. Metabolically a naïve T cells behave like a resting cell during homeostasis. Glucose is broken down at steady rate into pyruvate which then enters the tri-carboxylic acid (TCA) cycle leading to the generation of ATP needed for cellular energy. Upon activation, a naïve T cell differentiate into an effector and a memory T cell, which differ considerably from the naïve T cell in their metabolic profile. Effector T cells are characterized by increased glucose transporter 1 (GLUT 1) expression needed for higher influx of Glucose. The influxed glucose is then catabolized through increased rate of glycolysis. The intermediate products of glycolysis are utilized for the generation of biosynthetic precursor through pentose phosphate pathway (PPP) and amino acid synthesis. Also, there is increased fatty acid oxidation (FAO) and in some cases increased Fatty acid synthesis (FAS). The memory T cells and the Tregs behave similar to the naïve T cells metabolically. They maintain a steady rate of glycolysis, TCA cycle, and oxidative phosphorylation (OXPHOS) producing ATP. The striking characteristic of memory T and Treg cells is high FAO and FAS.

Candidate Mus musculus genes, from OCR of the figure and alias matching: Fas, Th, Cle
